Pathway figure: Breaking bad: Manipulation of the host response by Porphyromonas gingivalis
Paper: Breaking bad: Manipulation of the host response by Porphyromonas gingivalis. George Hajishengallis, et al. Eur J Immunol. ;44(2):328-338. PMC3925422, F3
Candidate Homo sapiens genes, from OCR of the figure and alias matching: C3, CD14, TLR2, TLR1, TLR4, RAC1, IRF1, GSK3B, IFNG

Caption: P. gingivalis gingipains (Kgp, HRgpA, RgpB) inhibit the classical, lectin, and alternative pathways of complement activation by degrading the central complement component C3. This prevents the deposition of C3b opsonin or the membrane attack complex (MAC) on the bacteria. P. gingivalis protects itself against complement also by using HRgpA to capture the circulating C4b-binding protein (C4BP), a negative regulator of the classical and lectin pathways. P. gingivalis interacts with TLR2 (specifically with the CD14–TLR2–TLR1 signaling complex) and with TLR4. TLR4 activation is prevented by the bacterium’s atypical LPS that can act as a TLR4 antagonist. A subset of TLR2 responses is subverted by P. gingivalis through instigation of signaling crosstalk with complement receptors. By means of its HRgpA and RgpB which release biologically active C5a from C5, P. gingivalis activates the C5a receptor (C5aR) in macrophages and induces intracellular Ca2+signaling which synergistically enhances the otherwise weak cAMP responses induced by TLR2 activation alone. The resulting activation of protein kinase A (PKA) inactivates glycogen synthase kinase-3β (GSK3β) and inhibits iNOS-dependent intracellular killing (in macrophages). P. gingivalis-activated TLR2 also induces an inside-out signaling pathway, mediated by RAC1, PI3K and cytohesin-1 (CYT1), which transactivates complement receptor-3 (CR3). Activated CR3 binds P. gingivalis and induces ERK1/2 signaling, which in turn selectively downregulates IL-12 p35 and p40 mRNA expression through suppression of IFN regulatory factor 1 (IRF1). This ERK1/2 pathway is also induced downstream of C5aR. Inhibition of IL-12, and secondarily IFN-γ, results in defective immune clearance of P. gingivalis.
